Pathway figure: Three MAPK pathways in yeast share common components and also contain pathway-specific factors
Paper: The Regulation of Filamentous Growth in Yeast. Paul J. Cullen, et al. Genetics. 2012 Jan;190(1):23-49. PMC3249369, F4
Candidate Homo sapiens genes, from OCR of the figure and alias matching: CDC42, RHO, TXN

Caption: Three MAPK pathways in yeast share common components and also contain pathway-specific factors. (A) Three MAPK pathways are shown. Colored proteins represent pathway-specific factors; protein shown in black function in multiple pathways. Scaffold-mediated interactions are shown by colored, dashed lines. Not all protein interactions are shown. Hot1 is one of a number of transcription factors for the HOG pathway. The red question mark indicates that how nutritional signals feed into filamentous growth pathway regulation is not well understood. (B) Examples of MAPK morphogenesis in yeast. The pheromone response (Mating) pathway induces distinctive polarized structures called shmoos to promote cell fusion and diploid formation. The Filamentous Growth pathway induces filamentous growth, branched chains of elongated and connected cells. Activation of the HOG pathway does not induce polarized growth. Bar, 5 μm.
